Quinovose
KEGG compound C08352
Also called: alpha-D-Quinovopyranose

Properties
Formula: C6H12O5
Exact mass: 164.0685
Mol weight: 164.1565

Cross-references
CAS: 7658-08-4
PubChem: 10549
ChEBI: 42606
PDB-CCD: G6D[PDBj]
NIKKAJI: J14.906C
